thalian-diol desaturase
KEGG ortholog K22811
Symbol: CYP705A5

## Genes in model organisms
  Arabidopsis thaliana (thale cress): CYP705A5
